Relations of Homo sapiens MMP27 in Comparative Toxicogenomics Database, through Pathway Commons
Gene-to-gene relations here were derived automatically, often by joining two papers through a shared chemical. They need not mean that one gene acts on the other.

MMP27 has its state changed by CXCL8 [PMID 25435355, 28238931]; HSPA1A [PMID 25435355, 31730894].
MMP27 is affected by 17beta-estradiol [PMID 17404688, 20660070]; 2,3,7,8-tetrachlorodibenzodioxine [PMID 21998131]; Arsenic [PMID 25304211]; aflatoxin B1 [PMID 27153756]; benzo[a]pyrene [PMID 25435355, 27901495]; nickel atom [PMID 24768652]; progesterone [PMID 17404688, 20660070].